Regulon: HutC regulon
Species: Oceanicola granulosus HTCC2516
Database: RegPrecise 3
Biological process: Histidine utilization
Effector: cis-Urocanic acid
Regulator family: GntR/Others
Regulator locus tag: OG2516_07757
Regulog: HutC - Rhodobacterales
Regulator type: Transcription factor
Regulation mode: repressor
Size: 5 genes in 2 operons
Method: comparative genomics reconstruction; positions are relative to the first gene's start codon

Regulated operons:
Operon hutF
  Site: GTTATGTCTGCACATAAC at -41 (score 4.5)
  hutF (OG2516_07752): Formiminoglutamic iminohydrolase (EC 3.5.3.13)
Operon hutI-hutH-hutG-hutU
  Site: GTTATGTGCAGACATAAC at -56 (score 4.5)
  hutI (OG2516_07747): Imidazolonepropionase (EC 3.5.2.7)
  hutH (OG2516_07742): Histidine ammonia-lyase (EC 4.3.1.3)
  hutG (OG2516_07737): N-formylglutamate deformylase (EC 3.5.1.68)
  hutU (OG2516_07727): Urocanate hydratase (EC 4.2.1.49)
